Nicotinic Acetylcholine Receptor

Organism: Homo sapiens

Transport:
Sodium: Neuron, Extracellular Space => Neuron, Cytoplasm; transporter in Neuron, Cell Membrane
Potassium: Neuron, Cytoplasm => Neuron, Extracellular Space; transporter in Neuron, Cell Membrane
Calcium: Neuron, Extracellular Space => Neuron, Cytoplasm; transporter in Neuron, Cell Membrane

Subunits:
Neuronal acetylcholine receptor subunit beta-2 (CHRNB2, UniProt P17787), 2 copies
Neuronal acetylcholine receptor subunit alpha-4 (CHRNA4, UniProt P43681), 2 copies